tetraconazole
Apis mellifera, Comparative Toxicogenomics Database, MeSH C524826

Effects on cell and tissue processes:
- [tetraconazole co-treated with acephate] results in increased glutathione derivative biosynthetic process, in Intestines (PMID 29563044)
- [[tetraconazole co-treated with acephate] results in increased glutathione derivative biosynthetic process] which results in increased glutathionylation of Dinitrochlorobenzene, in Intestines (PMID 29563044)
- [tetraconazole co-treated with acephate] results in increased negative regulation of hydrolase activity, in Intestines (PMID 29563044)
- [[tetraconazole co-treated with acephate] results in increased negative regulation of hydrolase activity] which results in decreased hydrolysis of alpha-naphthyl acetate, in Intestines (PMID 29563044)
